MNXR138832: Sphingomyelin deacylase

Reaction: Sphingomyelin betaine (MNXM162558) + H2O (WATER) = Sphingosylphosphorylcholine (MNXM732303) + Rtotal c (MNXM739608)
Not balanced or not checked.

The same reaction in each source database:
- BiGG SPHMDAc_cho (Sphingomyelin deacylase): Rtotal c + Sphingosylphosphorylcholine = H2O H2O + Sphingomyelin betaine
